ADD2 (Homo sapiens): relations recorded in PhosphoSitePlus

ADD2 has its phosphorylation controlled by CDK5 [PMID 18510355, 19413330, 20363803, 20886841, 21406692, 21606488 and 8 more]; CHEK1 [PMID 8810272, 9679146, 15611095, 16116087, 17494752, 18452278 and 35 more]; FYN [PMID 16765915, 20007894, 20090780, 21552520]; GSK3B [PMID 18510355, 19413330, 19651622, 20363803, 20886841, 21406692 and 8 more]; MAPK1 [PMID 18510355, 19413330, 19651622, 19664995, 20071362, 20363803 and 20 more]; PRKCA [PMID 8810272, 9679146, 15611095, 16116087, 17494752, 18452278 and 35 more]; PRKCZ [PMID 8810272, 9679146, 15611095, 16116087, 17494752, 18452278 and 35 more].